Phosmet
Gallus gallus, Comparative Toxicogenomics Database, MeSH D010706

Phosmet results in decreased activity of protein:
- ACHE (PMID 10509429)
